Pathway: L-arginine biosynthesis
Organism: Helicobacter hepaticus (strain ATCC 51449 / 3B1)

Class: Amino-acid biosynthesis

Sub-pathway: L-ornithine and N-acetyl-L-glutamate from L-glutamate and N(2)-acetyl-L-ornithine (cyclic)
Step 1 of 1: Arginine biosynthesis bifunctional protein ArgJ, gene argJ (HH_1291), UniProt Q93EJ3, EC 2.3.1.35, 2.3.1.1
  N(2)-acetyl-L-ornithine + L-glutamate = N-acetyl-L-glutamate + L-ornithine [RHEA:15349]
  L-glutamate + acetyl-CoA = N-acetyl-L-glutamate + CoA + H(+) [RHEA:24292]
  Location: Cytoplasm
  Function: Catalyzes two activities which are involved in the cyclic version of arginine biosynthesis: the synthesis of N-acetylglutamate from glutamate and acetyl-CoA as the acetyl donor, and of ornithine by transacetylation between N(2)-acetylornithine and glutamate.
  Evidence for the pathway: by sequence model

Sub-pathway: N(2)-acetyl-L-ornithine from L-glutamate
Step 1 of 4: Arginine biosynthesis bifunctional protein ArgJ, gene argJ (HH_1291), UniProt Q93EJ3, EC 2.3.1.35, 2.3.1.1
  N(2)-acetyl-L-ornithine + L-glutamate = N-acetyl-L-glutamate + L-ornithine [RHEA:15349]
  L-glutamate + acetyl-CoA = N-acetyl-L-glutamate + CoA + H(+) [RHEA:24292]
  Location: Cytoplasm
  Function: Catalyzes two activities which are involved in the cyclic version of arginine biosynthesis: the synthesis of N-acetylglutamate from glutamate and acetyl-CoA as the acetyl donor, and of ornithine by transacetylation between N(2)-acetylornithine and glutamate.
  Evidence for the pathway: by sequence model
Step 2 of 4: Acetylglutamate kinase, gene argB (HH_0179), UniProt Q7VJR4, EC 2.7.2.8
  N-acetyl-L-glutamate + ATP = N-acetyl-L-glutamyl 5-phosphate + ADP [RHEA:14629]
  Location: Cytoplasm
  Function: Catalyzes the ATP-dependent phosphorylation of N-acetyl-L-glutamate.
  Evidence for the pathway: by sequence model

Sub-pathway: carbamoyl phosphate from bicarbonate
Step 1 of 1: Carbamoyl phosphate synthase small chain, gene carA (HH_0888), UniProt Q7VHS5, EC 6.3.5.5
  hydrogencarbonate + L-glutamine + 2 ATP + H2O = carbamoyl phosphate + L-glutamate + 2 ADP + phosphate + 2 H(+) [RHEA:18633]
  L-glutamine + H2O = L-glutamate + NH4(+) [RHEA:15889]
  Evidence for the pathway: by sequence model

Sub-pathway: L-arginine from L-ornithine and carbamoyl phosphate
Step 1 of 3: Ornithine carbamoyltransferase, gene argF (HH_0977), UniProt Q7VHJ0, EC 2.1.3.3
  carbamoyl phosphate + L-ornithine = L-citrulline + phosphate + H(+) [RHEA:19513]
  Location: Cytoplasm
  Function: Reversibly catalyzes the transfer of the carbamoyl group from carbamoyl phosphate (CP) to the N(epsilon) atom of ornithine (ORN) to produce L-citrulline.
  Evidence for the pathway: by sequence model
Step 2 of 3: Argininosuccinate synthase, gene argG (HH_1221), UniProt Q7VGU9, EC 6.3.4.5
  L-citrulline + L-aspartate + ATP = 2-(N(omega)-L-arginino)succinate + AMP + diphosphate + H(+) [RHEA:10932]
  Location: Cytoplasm
  Evidence for the pathway: by sequence model
Step 3 of 3: Argininosuccinate lyase, gene argH (HH_1718), UniProt Q7VFF8, EC 4.3.2.1
  2-(N(omega)-L-arginino)succinate = fumarate + L-arginine [RHEA:24020]
  Location: Cytoplasm
  Evidence for the pathway: by sequence model
